MNXR132695: [pyruvate dehydrogenase (acetyl-transferring)]-phosphatase

Reaction: [Pyruvate dehydrogenase (lipoamide)] + phosphate = [Pyruvate dehydrogenase (lipoamide)] phosphate + H2O
Not balanced or not checked.
EC numbers: 3.1.3.43 ([pyruvate dehydrogenase (acetyl-transferring)]-phosphatase)

The same reaction in each source database:
- SABIO-RK 3244: H2O + [Pyruvate dehydrogenase (lipoamide)] phosphate = Phosphate + [Pyruvate dehydrogenase (lipoamide)]
